mTOR signaling pathway
Signed pathway graph from NCI-PID. Organism: Homo sapiens.

PDPK1 activates or gives rise to (+) RPS6KB1; SGK1
Phosphatidylcholine activates or gives rise to (+) Choline; Phosphatidic acid
REDD1/14-3-3 family is a complex of DDIT4, TSC1/TSC2/14-3-3 family
eIF3 is a complex of eIF3/p70S6K
Amino Acids activates or gives rise to (+) mTORC1/PRAS40/DEPTOR
CDK2/Cyclin E1 activates or gives rise to (+) RRN3
ERK1-2 activates or gives rise to (+) ERK1-2-active
MEK1-2 activates or gives rise to (+) MEK1-2-active
PAK1 promotes (+) regulation of actin cytoskeleton organization (process)
PLD1-2 activates or gives rise to (+) Phosphatidic acid
PXN promotes (+) regulation of actin cytoskeleton organization (process)
RAS family/GTP activates or gives rise to (+) RAF1-BRAF
RAF1-BRAF activates or gives rise to (+) MEK1-2-active
MEK1-2-active activates or gives rise to (+) ERK1-2-active
ERK1-2-active activates or gives rise to (+) RPS6KA1
RPS6KA1 activates or gives rise to (+) TSC1/TSC2
TSC1/TSC2 is a complex of DDIT4, TSC1/TSC2/14-3-3 family
TSC1/TSC2 activates or gives rise to (+) RHEB/GTP; TSC1/TSC2
TSC2 is released or formed from TSC1/TSC2
TSC2 promotes (+) proteasomal ubiquitin-dependent protein catabolic process (process)
TSC1/TSC2/IKK beta is a complex of IKBKB, TSC1/TSC2
RHEB/GTP activates or gives rise to (+) phosphate; RHEB/GTP
RHEB/GTP/BNIP3 is a complex of BNIP3, RHEB/GTP
RagA-B/GTP/RagC-D/GDP activates or gives rise to (+) mTORC1/PRAS40/DEPTOR
RhoA/GTP promotes (+) regulation of actin cytoskeleton organization (process)
beta TrCP1-2 promotes (+) proteasomal ubiquitin-dependent protein catabolic process (process)
mTORC1/PRAS40/DEPTOR is a complex of Phosphatidic acid, KIAA1303, mTOR/GBL/PRAS40/DEPTOR
mTORC1/PRAS40/DEPTOR/14-3-3 family is a complex of 14-3-3 family, mTORC1/PRAS40/DEPTOR
AKT1S1 is released or formed from mTORC1/PRAS40/DEPTOR
PRAS40/14-3-3 family is a complex of 14-3-3 family, AKT1S1
mTORC1/PRAS40/DEPTOR/PML is a complex of PML, mTORC1/PRAS40/DEPTOR
mTORC2/DEPTOR is a complex of Phosphatidic acid, RICTOR, mTOR/GBL/SIN1/PROTOR1/DEPTOR
mTORC2 is a complex of TSC1/TSC2, mTORC2/DEPTOR
mTORC2 activates or gives rise to (+) AKT1; SGK1; PRKCA
mTORC2 promotes (+) regulation of actin cytoskeleton organization (process); regulation of protein stability (process)
PRKCA promotes (+) regulation of protein stability (process)
mTORC1 is a complex of AKT1, RHEB/GTP, mTORC1/PRAS40/DEPTOR
mTORC1 activates or gives rise to (+) IRS1; 4E-BP1/eIF4E; SREBF1; CLIP1; RRN3; RPS6KB1
RRN3 promotes (+) rRNA transcription (process)
mTORC1/ULK1-2/ATG13/FIP200 is a complex of ULK1-2/ATG13/FIP200, mTORC1
mTORC1/ULK1-2/ATG13/FIP200 suppresses (-) macroautophagy (process)
SREBF1 promotes (+) lipid biosynthetic process (process)
4E-BP1/eIF4E activates or gives rise to (+) 4E-BP1/eIF4E
4E-BP1/eIF4E promotes (+) translational initiation (process)
RPS6KB1 is released or formed from mTORC1, eIF3/p70S6K
RPS6KB1 activates or gives rise to (+) EEF2K; EIF4B; IRS1
SKAR/EJC/mRNA cap binding complex/p70S6K is a complex of RPS6KB1, SKAR/EJC/mRNA cap binding complex
SKAR/EJC/mRNA cap binding complex/p70S6K promotes (+) positive regulation of translational initiation (process)
EIF4B activates or gives rise to (+) EIF4A1
EIF4A1 is released or formed from PDCD4/eIF4A
PDCD4 is released or formed from RPS6KB1, PDCD4/eIF4A
PDCD4 promotes (+) proteasomal ubiquitin-dependent protein catabolic process (process)
TSC1 is released or formed from AKT1, ERK1-2-active, TSC1/TSC2
DEPTOR is released or formed from mTORC2/DEPTOR, mTORC1/PRAS40/DEPTOR
DEPTOR promotes (+) degradation (process)
reduction of cytosolic calcium ion concentration activates or gives rise to (+) EEF2K
EEF2K activates or gives rise to (+) EEF2
mTORC1/PGC1A/YY1 is a complex of YY1, PPARGC1A, mTORC1
mTORC1/PGC1A/YY1 activates transcription of (+) CYCS; PPARGC1A

Genes (33): AKT1, AKT1S1, ATG13, BNIP3, CDK2, CLIP1, CYCS, DDIT4, DEPTOR, EEF2, EEF2K, EIF4A1, EIF4B, IKBKB, IRS1, PAK1, PDCD4, PDPK1, PML, PPARGC1A, PRKCA, PXN, RHEB, RICTOR, RPS6KA1, RPS6KB1, RPTOR, RRN3, SGK1, SREBF1, TSC1, TSC2, YY1